RPL13AP25 (Homo sapiens): relations recorded in Comparative Toxicogenomics Database

RPL13AP25 is affected by aristolochic acid A [PMID 33212167].